Complex: Naip5-Nlrc4-Casp8 inflammasome
Organism: Mus musculus
Source: CORUM 5.0

Subunits:
Casp8
Naip5
Nlrc4
Pycard